Type: chemical
Organism: Homo sapiens

Targets:
[this chemical] down-regulates ERBB2 by chemical inhibition. Other

Regulator: 2-methoxy-N-[3-[4-[3-methyl-4-[(6-methyl-3-pyridinyl)oxy]anilino]-6-quinazolinyl]prop-2-enyl]acetamide
Identifier: CHEBI:91331